Organism: Pseudomonas aeruginosa PAO1
Location: Cytoplasmic
General function: proteolysis
Specific function: serine-type endopeptidase activity

Gene Ontology:
Function: serine-type endopeptidase activity
Process: proteolysis

Protein: hypothetical protein (PA2168)